Scheme summarizing the role of TRP channels in cardiac fibrosis
TRP Channels: Current Perspectives in the Adverse Cardiac Remodeling. Debora Falcón, et al. Front Physiol. 2019;10:159. PMC6406032, Figure 2

Scheme summarizing the role of TRP channels in cardiac fibrosis. In pathological conditions, different kind of stress stimulates Ca2+ entry in cardiac myocyte through TRP channels and other signaling pathway as RhoA dependent on reactive oxygen species (ROS) production, which lead to profibrotic gene’s expression. Profibrotic agonists and other stimuli activate cardiac fibroblast (green) leading to their proliferation and differentiation. The intracellular Ca2+ concentration increase through TRP channels promotes the expression of pro-fibrotic agonist (TGF-β1), α-SMA, collagen, and different isoforms of TRP channels, leading to exacerbated extracellular matrix synthesis and fibrosis.

Automatic matches of the figure's words to Homo sapiens gene names (unchecked): TRPC3, TRPC6, TRPM7, TRPV3, TRPV4, TRPM6, TRPV1, RHOA, TRPC1, TRPC4, TRPV2
